Causal activity model. Organism: Homo sapiens.

1. protein sequestering activity, enabled by CLU [direct assay: PMID 34667172, PMID 9200695]
   input: C9 [PMID 34667172, PMID 9200695]
   occurs in: plasma membrane [PMID 30333625]
   part of: negative regulation of activation of membrane attack complex (part of negative regulation of complement activation) [PMID 9200695]
   directly negatively regulates (-) step 2 (membrane attack complex wide pore channel activity) [direct assay: PMID 36797260]
2. wide pore channel activity, enabled by membrane attack complex (made of C5, C6, C7, C8A, C8B, C8G, C9) [direct assay: PMID 30552328]
   occurs in: plasma membrane [PMID 30552328]
   part of: complement activation [PMID 30552328]

Gene products: C5, C6, C7, C8A, C8B, C8G, C9, CLU

Model: Clusterin (CLU) inhibits formation of the membrane attack complex (Human).